A drug group

Name of this drug group: Gadoteric acid
KEGG drug group DG01183

[Members]
* D08007  Gadoteric acid (INN)
* D03355  Gadoterate meglumine (USAN); Meglumine gadoterate (JAN)  <JP/US>

[Comment]
* ATC code: V08CA02
